EC 2.3.1.194: acetoacetyl-CoA synthase (BRENDA)
Reaction: acetyl-CoA + malonyl-CoA = acetoacetyl-CoA + CoA + CO2
Class: Transferases > Acyltransferases > Transferring groups other than aminoacyl groups
Synonyms: AACS, Acetoacetyl-CoA synthase, Acetoacetyl-CoA synthetase, acetoacetyl-coenzyme A synthase, acetoacetyl-coenzyme A synthesizing enzyme, More, NphT7, thiolase superfamily acetoacetyl-CoA synthase

Protein:
- Mus musculus [Hasegawa 2012]
- gene nphT7; Streptomyces sp. [Matsumoto 2011]
- soil-isolated strain, gene nphT7; Streptomyces sp. [Okamura 2010]
- A0A089XE59; Streptomyces glaucescens [Tippmann 2017]
- Aacs (Q9JMI1); Rattus norvegicus [Wu 2016]
- nphT7 (D7URV0); Streptomyces sp. CL190 [Tippmann 2017, McQualter 2015]

Reaction and mechanism:
- acetyl-CoA + malonyl-CoA = acetoacetyl-CoA + CoA + CO2 (the highly conserved catalytic triad is formed by residues Cys115, His256, and Asn286 in NphT7, reaction mechanism, overview); Streptomyces sp. [Okamura 2010]

Natural substrates and products:
- acetyl-CoA + malonyl-CoA -> acetoacetyl-CoA + CoA + CO2; Streptomyces sp. [Matsumoto 2011]
- acetyl-CoA + malonyl-CoA -> acetoacetyl-CoA + CoA + CO2 (the acetoacetyl-CoA synthesizing enzyme increases the acetoacetyl-CoA supply for mevalonate production); Streptomyces sp. [Okamura 2010]
- acetyl-CoA + malonyl-CoA => acetoacetyl-CoA + CoA + CO2; Streptomyces sp. CL190, Streptomyces glaucescens [Tippmann 2017, McQualter 2015]
- acetyl-CoA + malonyl-CoA => CoA + acetoacetyl-CoA + CO2; Streptomyces sp. [Okamura 2010, Matsumoto 2011]

Substrates and products:
- the recombinant enzyme catalyzes a single condensation of acetyl-CoA and malonyl-CoA to give acetoacetyl-CoA and CoA. Replacement of malonyl-CoA with malonyl-(acyl carrier protein) results in loss of the condensation activity. No acetoacetyl-CoA synthesizing activity detectable through the condensation of two molecules of acetyl-CoA; Streptomyces sp. [Okamura 2010]
- 2 malonyl-CoA -> acetoacetyl-CoA + CoA + 2 CO2; Streptomyces sp. [Okamura 2010]
- acetyl-CoA + malonyl-CoA -> acetoacetyl-CoA + CoA + CO2 (Cys115 in NphT7 functions as a key catalytic residue for the condensation reaction. His256 functions as a catalytic residue for the decarboxylation of the extender substrate malonyl-CoA. No acetoacetyl-CoA synthesizing activity is detected through the condensation of two molecules of acetyl-CoA); Streptomyces sp. [Okamura 2010]

KM:
- steady-state kinetics; Streptomyces sp. [Okamura 2010]
- 0.028 mM for malonyl-CoA (pH 8.0, 25°C); Streptomyces sp. [Okamura 2010]
- 0.028 mM for malonyl-CoA (pH 8.0, 30°C, reaction with acetyl-CoA and malonyl-CoA); Streptomyces sp. [Okamura 2010]
- 0.028 mM for malonyl-CoA (pH 8.0, 30°C, reaction with malonyl-CoA, without acetyl-CoA); Streptomyces sp. [Okamura 2010]
- 0.068 mM for acetyl-CoA (pH 8.0, 25°C); Streptomyces sp. [Okamura 2010]
- 0.068 mM for acetyl-CoA (pH 8.0, 30°C, reaction with acetyl-CoA and malonyl-CoA); Streptomyces sp. [Okamura 2010]

Specific activity:
- 0.23 µmol/min/mg (recombinant mutant H256A, pH 8.0, 25°C); Streptomyces sp. [Okamura 2010]
- 8.9 µmol/min/mg (recombinant His8-tagged wild-type enzyme, pH 8.0, 25°C); Streptomyces sp. [Okamura 2010]

Function:
- SREBP-2, a key transcription factor of cholesterol synthesis, interacts with the AACS promoter and is increased during neurite outgrowth, and knockdown of SREBP-2 down-regulates the mRNA levels of AACS in Neuro-2a cells; Mus musculus [Hasegawa 2012]
- alterations in acety-CoA carboxylase activity to optimize the acetyl-CoA/malonyl-CoA ratio might be an effective way to increase poly(3-hydroxybutyrate) production via the AACS-catalyzed paythway; Streptomyces sp. [Matsumoto 2011]
- malfunction (knockdown of AACS in primary neurons caused decreases in the expression of MAP-2 and NeuN, which are markers of neuronal differentiation, as well as synaptopodin, a marker of spine apparatus); Mus musculus [Hasegawa 2012]
- metabolism (polyhydroxyalkanoate synthase, PhaC, catalyzes generation of (R)-3-hydroxybutyrate monomers from two acetyl-CoA molecules, and further of short-chain length polyhydroxyalkanoates, PHAs. The malonyl-CoA availability is a limiting factor to synthesis of poly(3-hydroxybutyrate), P(3HB), thus acetoacetyl-CoA synthetase, which is controlling the malonyl-CoA pool, is an important enzyme for increasing the P(3HB) production); Streptomyces sp. [Matsumoto 2011]
- metabolism (the acetoacetyl-coenzyme A synthesizing enzyme of the thiolase superfamily is involved in the mevalonate pathway. Acetoacetyl-CoA is the precursor of 3-hydroxy-3-methylglutaryl-CoA in the mevalonate pathway, which is essential for terpenoid backbone biosynthesis. Acetoacetyl-CoA is also the precursor of poly-3-hydroxybutyrate, a polymer belonging to the polyester class produced by microorganisms); Streptomyces sp. [Okamura 2010]
- physiological function (acetoacetyl-CoA synthetase is a ketone body-utilizing enzyme for the synthesis of cholesterol and fatty acids, regulation of AACS during neurite outgrowth and physiological role of AACS in neurogenesis, overview. AACS is regulated by SREBP-2 and involved in the normal development of neurons); Mus musculus [Hasegawa 2012]

Expression:
- down-regulated (SREBP-2, a key transcription factor of cholesterol synthesis, interacts with the AACS promoter and is increased during neurite outgrowth, and knockdown of SREBP-2 down-regulates the mRNA levels of AACS in Neuro-2a cells); Mus musculus [Hasegawa 2012]

Source tissue:
- AACS expression analysis during development, overview; Mus musculus [Hasegawa 2012]
- brain (high enzyme expression level); Mus musculus [Hasegawa 2012]
- embryo (expression of AACS in the brains of mouse embryos is dramatically increased between E16.5 and E18.5); Mus musculus [Hasegawa 2012]
- fetus (prenatal nicotine exposure leads to decreased expression and increased DNA methylation in the proximal promoter of acetoacetyl-CoA synthetase); Rattus norvegicus [Wu 2016]
- Neuro-2a cell (mRNA levels and the expression of AACS are increased during neurite outgrowth); Mus musculus [Hasegawa 2012]

Variants:
- engineering the production of polyhydroxyalkanoates (PHAs) into high biomass bioenergy crops has the potential to provide a sustainable supply of bioplastics and energy from a single plant feedstock. One of the major challenges in engineering C4 plants for the production of poly[(R)-3-hydroxybutyrate] (PHB) is the significantly lower level of polymer produced in the chloroplasts of mesophyll cells compared to bundle sheath cells, thereby limiting the full PHB yield potential of the plant. The access to substrate for PHB synthesis may limit polymer production in mesophyll cell chloroplasts. The use of an acetoacetyl-CoA synthase, that catalyses the conversion of acetyl-CoA and malonyl-CoA to acetoacetyl-CoA with the release of carbon dioxide, in place of a beta-ketothiolase, the first enzyme in the bacterial PHA pathway, enhances poly-3-hydroxybutyrate production in sugarcane mesophyll cells. The engineered cells shows increased production of PHB and increased polymer molecular weight. PhaA is the main contributor to low PHB yield in mesophyll cells. Phenotypes of transgenic sugarcane leafs, overview; Streptomyces sp. CL190 [McQualter 2015]
- heterologous expression of different nphT7 homologues for farnesene production. acetoacetyl-CoA synthase from might increase the flux through the mevalonate pathway, effect of acetoacetyl-CoA synthase on growth as well as the production of farnesene, overview. While plasmid-based expression of nphT7 does not improve final farnesene titers, the construction of an alternative pathway, which exclusively relies on the malonyl-CoA bypass, was detrimental for growth and farnesene production. The overall functionality of the bypass is limited by the efficiency of acetoacetyl-CoA synthase. Gene nphT7 from Streptomyces glaucescens shows clearly higher efficiency compared to Streptomyces sp. strain CL190, overview; Streptomyces sp. CL190 [Tippmann 2017]
- heterologous expression of different nphT7 homologues for farnesene production. acetoacetyl-CoA synthase might increase the flux through the mevalonate pathway, effect of acetoacetyl-CoA synthase on growth as well as the production of farnesene, overview. While plasmid-based expression of nphT7 does not improve final farnesene titers, the construction of an alternative pathway, which exclusively relies on the malonyl-CoA bypass, was detrimental for growth and farnesene production. The overall functionality of the bypass is limited by the efficiency of acetoacetyl-CoA synthase. Gene nphT7 from Streptomyces glaucescens shows clearly higher efficiency compared to Streptomyces sp. strain CL190, overview; Streptomyces glaucescens [Tippmann 2017]
- C115A (consumption of malonyl-CoA and an increase in acetyl-CoA. No formation of CoA or acetoacetyl-CoA. C115A mutant enzyme yields acetyl-CoA via its malonyl-CoA decarboxylation activity, presumably by the His256 and Asn286 residues, while it has lost its condensation activity); Streptomyces sp. [Okamura 2010]
- C115A (site-directed mutagenesis, the mutant cleaves malonyl-CoA into acetyl-CoA, but does not form CoA or acetoacetyl-CoA. C115A mutant enzyme yields acetyl-CoA via its malonyl-CoA decarboxylation activity, presumably by the His256 and Asn286 residues, while it has lost its condensation activity); Streptomyces sp. [Okamura 2010]
- H256A (can not ve obtained as a soluble protein); Streptomyces sp. [Okamura 2010]
- H256A (site-directed mutagenesis, the mutant enzyme exhibits acetoacetyl-CoA synthesizing activity, but its specific activity is approximately 40fold lower than that of wild-type NphT7); Streptomyces sp. [Okamura 2010]
- N286A (site-directed mutagenesis, the mutant cannot be produced recombionantly as a soluble protein); Streptomyces sp. [Okamura 2010]
- N286A (this mutant enzyme exhibits detectable acetoacetyl-CoA synthesizing activity, but its specific is approximately 40fold lower than that of wild-type NphT7); Streptomyces sp. [Okamura 2010]

Subunits:
- dimer (2 * 37000, SDS-PAGE); Streptomyces sp. [Okamura 2010]
- dimer (2 * 37000, recombinant N-terminally His8-tagged enzyme, SDS-PAGE); Streptomyces sp. [Okamura 2010]

Molecular weight:
- 37000 Da (2 * 37000, SDS-PAGE); Streptomyces sp. [Okamura 2010]
- 37000 Da (2 * 37000, recombinant N-terminally His8-tagged enzyme, SDS-PAGE); Streptomyces sp. [Okamura 2010]
- 63000 Da (gel filtration); Streptomyces sp. [Okamura 2010]
- 63000 Da (recombinant N-terminally His8-tagged enzyme, gel filtration); Streptomyces sp. [Okamura 2010]

pH optimum:
- 8 (assay at); Streptomyces sp. [Okamura 2010]

Temperature optimum:
- 25 °C (assay at); Streptomyces sp. [Okamura 2010]
- 30 °C (assay at); Streptomyces sp. [Okamura 2010]

Cloning:
- AACS expression analysis during development, overview; Mus musculus [Hasegawa 2012]
- co-expression of polyhydroxyalkanoate synthase, PhaC, from Ralstonia eutropha with acetoacetyl-CoA synthetase in Escherichia coli and Corynebacterium glutamicum leading to enhanced production of polyhydroxybutanoates, by cloning the AACS gene into the phaABC operon of Ralstonia eutropha. Overexpression of AACS leads to a great enhancement of the malonyl-CoA pool in Escherichia coli; Streptomyces sp. [Matsumoto 2011]
- gene nphT7, functional recombinant expression in sugarcane (Saccharum sp.) cultivar Q117, coexpression of gene nphT7 with genes phaB and phaC; Streptomyces sp. CL190 [McQualter 2015]
- gene nphT7, organized in the mevalonate pathway gene cluster, functional expression in Streptomyces albus, overexpression of N-terminally His8-tagged enzyme in Escherichia coli; Streptomyces sp. [Okamura 2010]
- gene nphT7, recombinant expression in Saccharomyces cerevisiae strain CEN, analysis of the effect of acetoacetyl-CoA synthase on growth as well as the production of farnesene and compares different homologues regarding their efficiency; Streptomyces sp. CL190 [Tippmann 2017]
- overexpressed in Escherichia coli as an N-terminal His8-tagged protein; Streptomyces sp. [Okamura 2010]
- recombinant expression of AACS in Corynebacterium glutamicum and Escherichia coli leads to aquired ability to form poly(3-hydroxybutyrate) in the transformed organisms by 19.7 wt% and 10.5 wt%, respectively, biosynthetic pathway, overview; Streptomyces sp. [Matsumoto 2011]

Application:
- biotechnology (the enzyme represents a potential target to increase the flux through the mevalonate pathway); Streptomyces sp. CL190, Streptomyces glaucescens [Tippmann 2017]
- medicine (histological changes, decreased steroid hormone concentrations and decreased cholesterol supply are observed in nicotine-treated fetal adrenals. The expression of genes regulating ketone metabolic process decreases in nicotine-treated fetal adrenals. Acetoacetyl-CoA synthetase (AACS), the enzyme utilizing ketones for cholesterol supply, displays decreased expression and increased DNA methylation in the proximal promoter of AACS); Rattus norvegicus [Wu 2016]
- synthesis (nphT7 can be used to significantly increase the concentration of acetoacetyl-CoA in cells, eventually leading to the production of useful terpenoids and poly-3-hydroxybutyrate); Streptomyces sp. [Okamura 2010]
- synthesis (usage of the enzyme for recombinant high-level production of poly(3-hydroxybutyrate), P(3HB), in Escherichia coli and Corynebacterium glutamicum. P(3HB) is the natural aliphatic polyester that can be processed into a wide variety of consumer products, including plastics, films and fibers); Streptomyces sp. [Matsumoto 2011]

Names used:
- the enzyme belongs to the thiolase superfamily of enzymes; Streptomyces sp. [Okamura 2010, Matsumoto 2011]
- AACS; Streptomyces sp., Mus musculus, Rattus norvegicus, Streptomyces sp. CL190 [Matsumoto 2011, Hasegawa 2012, Wu 2016, McQualter 2015]
- Acetoacetyl-CoA synthase; Streptomyces sp., Streptomyces sp. CL190, Streptomyces glaucescens [Matsumoto 2011, Tippmann 2017, McQualter 2015]
- Acetoacetyl-CoA synthetase; Streptomyces sp. [Matsumoto 2011]
- acetoacetyl-coenzyme A synthase; Streptomyces sp. [Matsumoto 2011]
- acetoacetyl-coenzyme A synthesizing enzyme; Streptomyces sp. [Okamura 2010]
- NphT7; Streptomyces sp., Streptomyces sp. CL190, Streptomyces glaucescens [Okamura 2010, Matsumoto 2011, Tippmann 2017, McQualter 2015]
- nphT7SCL; Streptomyces sp. CL190 [Tippmann 2017]
- thiolase superfamily acetoacetyl-CoA synthase; Streptomyces sp. [Okamura 2010]

References:
[Okamura 2010] Okamura, E.; Tomita, T.; Sawa, R.; Nishiyama, M.; Kuzuyama, T. Unprecedented acetoacetyl-coenzyme A synthesizing enzyme of the thiolase superfamily involved in the mevalonate pathway (2010), Proc. Natl. Acad. Sci. USA, 107, 11265-11270.
[Matsumoto 2011] Matsumoto, K.; Yamada, M.; Leong, C.; Jo, S.; Kuzuyama, T.; Taguchi, S. A new pathway for poly(3-hydroxybutyrate) production in Escherichia coli and Corynebacterium glutamicum by functional expression of a new acetoacetyl-coenzyme A synthase (2011), Biosci. Biotechnol. Biochem., 75, 364-366.
[Hasegawa 2012] Hasegawa, S.; Kume, H.; Iinuma, S.; Yamasaki, M.; Takahashi, N.; Kukui, T. Acetoacetyl-CoA synthetase is essential for normal neuronal development (2012), Biochem. Biophys. Res. Commun., 427, 398-403.
[Wu 2016] Wu, D.M.; He, Z.; Chen, T.; Liu, Y.; Ma, L.P.; Ping, J. DNA hypermethylation of acetoacetyl-CoA synthetase contributes to inhibited cholesterol supply and steroidogenesis in fetal rat adrenals under prenatal nicotine exposure (2016), Toxicology, 340, 43-52.
[Tippmann 2017] Tippmann, S.; Ferreira, R.; Siewers, V.; Nielsen, J.; Chen, Y. Effects of acetoacetyl-CoA synthase expression on production of farnesene in Saccharomyces cerevisiae (2017), J. Ind. Microbiol. Biotechnol., 44, 911-922 .
[McQualter 2015] McQualter, R.B.; Petrasovits, L.A.; Gebbie, L.K.; Schweitzer, D.; Blackman, D.M.; Chrysanthopoulos, P.; Hodson, M.P.; Plan, M.R.; Riches, J.D.; Snell, K.D.; Brumbley, S.M.; Nielsen, L.K. The use of an acetoacetyl-CoA synthase in place of a beta-ketothiolase enhances poly-3-hydroxybutyrate production in sugarcane mesophyll cells (2015), Plant Biotechnol. J., 13, 700-707 .